Pathway figure: Activation of PI3K-AKT pathway by external signals via G-protein coupled receptors (GPCR) or receptor tyrosine kinases (RTK) leads to dissociation of the p85 regulatory subunit from the active p110 PI3K subunit
Paper: Activation of the PI3K-AKT Pathway by Old World Alphaviruses. Eline Van Huizen, et al. Cells. 2020 Apr;9(4):970. PMC7226951, F1
Possible Homo sapiens genes, matched automatically to the figure's text: PLP2, SART3, PIK3CA, PIK3CG, PIK3R3, PIK3R4, PIK3CB, PIK3CD, PIK3R5, PIK3R6, AKT2, AKT3, AKT1, GSK3A, GSK3B, FOXO6, FOXO1, FOXO3, FOXO4

Caption: Activation of PI3K-AKT pathway by external signals via G-protein coupled receptors (GPCR) or receptor tyrosine kinases (RTK) leads to dissociation of the p85 regulatory subunit from the active p110 PI3K subunit. The active subunit catalyses the conversion of PIP2 to PIP3 at the plasma membrane, leading to the recruitment and activation of the AKT kinase. Via multiple downstream effector pathways, cellular states of growth, proliferation, heightened metabolic activity and survival are promoted. For more details, see text.
